In the mTOR signaling pathway, PI3 K/AKT/mTOR axis can induce the occurrence of apoptosis
Specific signaling pathways mediated programmed cell death in tumor microenvironment and target therapies. Chengpeng Sun, et al. Discov Oncol. 2025 Dec;16(NA). PMC12084487, F3

In the mTOR signaling pathway, PI3 K/AKT/mTOR axis can induce the occurrence of apoptosis. mTORC1 complex (mLST8, RAPTOR, DEPTOR, Tti1, Tel2, PRAS40) can induce anoikis. mTORC1 can promote autophagy through ULK1 complex and VPS34 complex, and can promote necroptosis through autophagy. mTORC1 can inhibit Fe2 + and thus ferroptosis. AMPK/mTOR axis inhibits ferroptosis and necroptosis by regulating the system Xc-glutathione (GSH)-GPX4 axis to inhibit ROS generation

Possible Homo sapiens genes, matched automatically to the figure's text: SERBP1, DEPTOR, MLST8, GPX4, SLC7A11, TTI1, BAD, BAX, ULK1, RIPK1, RIPK2
